FYCO1
Type: protein
Organism: Homo sapiens
Identifier: Q9BQS8
Protein name: FYVE and coiled-coil domain-containing protein 1

Targets:
1. FYCO1 up-regulates the activity of MAP1LC3A by binding. PMID 26468287
2. FYCO1 up-regulates the activity of MAP1LC3B by binding. PMID 26468287